Organism: Mus musculus
Source: miRTarBase
Content: experimentally tested microRNA to target interactions; genes are those of the organism named

Repressed targets with strong evidence (1):
- Ikbkg (inhibitor of kappaB kinase gamma): Luciferase reporter assay, Western blotting, qRT-PCR; PMID 35222370

Weak evidence from HITS-CLIP, PMID 21258322 (5):
Akr1d1, Igdcc4, Nkain3, Rhbdl2, Zfp322a

Weak evidence from HITS-CLIP, PMID 23142080 (2):
- Csmd3 (CUB and Sushi multiple domains 3)
- Gabra1 (gamma-aminobutyric acid type A receptor subunit alpha 1)

Weak evidence from HITS-CLIP, PMID 25083871 (2):
- Arid5a (AT-rich interaction domain 5A)
- Ybey (ybeY metallopeptidase)

microRNA: mmu-miR-5112
